(6S)-6-hydroxyhyoscyamine (cpd39962) in ModelSEED biochemistry

formula C17H24NO4, charge 1; SMILES C[NH+]1[C@H]2C[C@H](OC(=O)C(CO)c3ccccc3)C[C@@H]1[C@@H](O)C2; InChIKey WTQYWNWRJNXDEG-VXUTWAGNSA-O

Synonyms: (1R,3S,5R,6S)-6-hydroxy-8-methyl-8-azoniabicyclo[3.2.1]oct-3-yl 3-hydroxy-2-phenylpropanoate; (1R,3S,5R,6S)-6-hydroxy-8-methyl-8-azoniabicyclo[3.2.1]oct-3-yl tropate; (6S)-6-hydroxyhyoscyaminium cation

ChEBI 57459

Formed in:
- O2 + 2-Oxoglutarate + Daturine => CO2 + Succinate + (6S)-6-hydroxyhyoscyamine (rxn48767)
Consumed in:
- O2 + 2-Oxoglutarate + (6S)-6-hydroxyhyoscyamine => H2O + CO2 + Succinate + H+ + Scopolamine (rxn48786)